Organism: Streptococcus pneumoniae TIGR4
Source: RegPrecise 3
Regulator type: Transcription factor
Regulation mode: repressor
Size: 3 genes in 3 operons
Method: comparative genomics reconstruction; positions are relative to the first gene's start codon

Regulated operons:
Operon nagB
  Site: AAATTGGTCTATACCATATA at -51 (score 6.5)
  nagB (SP_1415): Glucosamine-6-phosphate deaminase (EC 3.5.99.6)
Operon nagA
  Site: AAATAGGTCTATACCATTTA at -95 (score 6.4)
  nagA (SP_2056): N-acetylglucosamine-6-phosphate deacetylase (EC 3.5.1.25)
Operon glmS
  Sites: AATTTGAACTATACCAATTT at -136 (score 5.8); AAACAAGTATATACTGTTTT at -96 (score 4.9); GAATTAGACTATACCAATTT at -57 (score 5.9)
  glmS (SP_0266): Glucosamine--fructose-6-phosphate aminotransferase [isomerizing] (EC 2.6.1.16)

Regulon: NagR regulon
Biological process: N-acetylglucosamine utilization
Effector: N-acetylglucosamine-6-phosphate
Regulator family: GntR/Others
Regulator locus tag: SP_1446
Regulog: NagR - Streptococcaceae
